Organism: Homo sapiens

Regulation collected from pathway and interaction resources:
- INHBB (Inhibin beta B chain) acts on [this gene product] [connectomeDB2020; PMID 28126904]

Intercellular roles and location: cell surface, ecm, ligand, receptor, secreted

Target: CFC1B
Identifier: P0CG36
Protein name: Cryptic family protein 1B